Reaction: ecdysone = 26-Hydroxyecdysone
Not balanced or not checked.
Compounds:
- ecdysone (MNXM727021; chebi:16688), C27H44O6, charge 0, SMILES C[C@H]([C@H](O)CCC(C)(C)O)[C@H]1CC[C@@]2(O)C3=CC(=O)[C@@H]4C[C@@H](O)[C@@H](O)C[C@]4(C)[C@H]3CC[C@]12C
- 26-Hydroxyecdysone (MNXM9923; chebi:80534), C27H44O7, charge 0, SMILES C[C@H]([C@H](O)CCC(C)(O)CO)[C@H]1CC[C@@]2(O)C3=CC(=O)[C@@H]4C[C@@H](O)[C@@H](O)C[C@]4(C)[C@H]3CC[C@]12C

The same reaction in each source database:
- KEGG: Ecdysone <=> 26-Hydroxyecdysone
- ModelSEED: Ecdysone = 26-Hydroxyecdysone

Names: R08142
EC numbers: 1.-.-.-
Source identifiers: KEGG R08142, ModelSEED rxn11528
MetaNetX MNXR111720
